Category: Hypermetria (finding)
Organism: Homo sapiens
Source: DisGeNet, disease

Members (3):
- RPL27A, SCN8A, SNX14